Automatic matches of the figure's words to Homo sapiens gene names (unchecked): ACY1, KLHL27, H1-5

Caption: Schematic diagram of cannabinoid biosynthesis including polyketide and isoprenoid precursor pathways. Precursor pathways are merged by a plastid‐localized aromatic prenyltransferase, with alkylresorcinolic acids and geranyl diphosphate intermediates forming cannabigeroids with a linear isoprenyl residue (Gülck & Møller, ). Cannabinoid synthesis concludes in the apoplastic storage cavity of glandular trichomes. Here, cannabigeroids are converted to tri‐ and di‐cyclic cannabinoids such as ∆9‐tetrahydrocannabinolic acid (THCA) and cannabidiolic acid (CBDA) via stereoselective oxidative cyclisation of the isoprenyl moiety. This occurs enzymatically by the cannabinoid synthases THCAS, CBDAS and CBCAS. The green arrow indicates location of the extracellular storage cavity of a Cannabis stalked glandular trichome; bar, 100 µm. Subcellular locations of cannabinoid and precursor pathway enzymes were predicted with the subcellular location software TargetP‐2.0 (http://www.cbs.dtu.dk/services/TargetP/). AAE, acyl‐activating enzyme; CBCA, cannabichromenic acid; CBCAS, cannabichromenic acid synthase; CBCOA, cannabiorcichromenic acid; CBCVA, cannabichromevarinic acid; CBDA, cannabidiolic acid; CBDAS, cannabidiolic acid synthase; CBDPA, cannabidiphorolic acid; CBDVA, cannabidivarinic acid; CMK, 4‐(cytidine 50‐diphospho)‐2‐C‐methyl‐d‐erythritol kinase; DXR, 1‐deoxy‐D‐xylulose‐5‐phosphate reductoisomerase; DXS, 1‐deoxy‐d‐xylulose 5 phosphate synthase; HDR, 1‐hydroxy‐2‐methyl‐2‐butenyl 4‐diphosphate reductase; HDS, 1‐hydroxy‐2‐methyl‐2‐butenyl 4‐diphosphate synthase; MCT, 2‐C‐methyl‐d‐erythritol 4‐phosphate cytidylyltransferase; MDS, 2‐C‐methyl‐d‐erythritol 2,4‐cyclodiphosphate synthase; MEP, 2‐C‐methyl‐d‐erythritol‐4‐phosphate; OAC, olivetolic acid cyclase; PT, prenyltransferase (e.g. geranylpyrophosphate:olivetolate geranyltransferase (GOT)); THCA, tetrahydrocannabinolic acid; THCAS, tetrahydrocannabinolic acid synthase; THCOA, tetrahydrocannabiorcolic acid; THCPA, tetrahydrocannabipgorolic acid; THCVA, tetrahydrocannabivarinic acid; TKS, tetraketide synthase.
Paper: Recent advances in Cannabis sativa genomics research. Bhavna Hurgobin, et al. New Phytol. 2021 Apr;230(1):73-89. PMC7986631, F1
Pathway figure: Cannabinoid biosynthesis including polyketide and isoprenoid precursor pathways
